MNXR153262: Coprogen(Fe(III)) reductase

Reaction: FMNH2 + 6 H(+) + 2 Coprogen = 2 desferricoprogen + FMN + 2 Fe(2+)
Mass and charge balanced.

The same reaction in each source database:
- BiGG CPGNR2 (Coprogen(Fe(III)) reductase): 2 Coprogen unloaded (no Fe(III)) + 2 Fe2+ mitochondria + FMN C17H19N4O9P + 2 H+ = 2 Coprogen + Reduced FMN
